A KEGG ortholog group

Reactions catalysed:
* (-)-Isopiperitenone + NADPH + H+ <=> (+)-cis-Isopulegone + NADP+ (R06417)

Pathways:
* Monoterpenoid biosynthesis (map00902)
* Biosynthesis of secondary metabolites (map01110)

Functional classification:
* Enzymes > 1. Oxidoreductases > 1.3  Acting on the CH-CH group of donors > 1.3.1  With NAD+ or NADP+ as acceptor > 1.3.1.82  this ortholog

The ortholog described above: (-)-isopiperitenone reductase
KEGG ortholog K15091
EC: 1.3.1.82

Cross-references:
* GO: 0052581

References:
* Ringer KL et al. Monoterpene double-bond reductases of the (-)-menthol biosynthetic pathway: isolation and characterization of cDNAs encoding (-)-isopiperitenone reductase and (+)-pulegone reductase of peppermint. Arch Biochem Biophys 418:80-92 (2003) doi:10.1016/S0003-9861(03)00390-4
